MNXR156513: Lipopolysaccharide with a short O-antigen consisting of 15 repeat units group O:41 export

Reaction: Periplasmic lipopolysaccharide group O:41 with a long O antigen polysaccharide [side 1] = Periplasmic lipopolysaccharide group O:41 with a long O antigen polysaccharide [side 2]
Mass and charge balanced. Transport between compartments.
Compounds:
- Periplasmic lipopolysaccharide group O:41 with a long O antigen polysaccharide (MNXM1092127; biggM:LPS41_ST)

The same reaction in each source database:
- BiGG EX_LPS41_ST_e (Lipopolysaccharide with a short O-antigen consisting of 15 repeat units group O:41 export): Periplasmic lipopolysaccharide group O:41 with a long O antigen polysaccharide [model boundary] = Periplasmic lipopolysaccharide group O:41 with a long O antigen polysaccharide [extracellular]
- BiGG LPS41TST (Lipopolysaccharide with a short O-antigen consisting of 15 repeat units group O:41 lpt translocase via ATP binding cassette): Periplasmic lipopolysaccharide group O:41 with a long O antigen polysaccharide [extracellular] = Periplasmic lipopolysaccharide group O:41 with a long O antigen polysaccharide [periplasm]
